MNXR133577: methylamine dehydrogenase (amicyanin)

Reaction: Reduced acceptor (MNXM1102420) + 5-aminopentanal (MNXM5010) + NH4(+) (MNXM729302) = Acceptor (MNXM8975) + cadaverine (MNXM943) + H2O (WATER)
Not balanced or not checked.
Compounds:
- Reduced acceptor (MNXM1102420; sabiorkM:3063)
- 5-aminopentanal (MNXM5010; chebi:144896), C5H12NO, charge 1, SMILES [NH3+]CCCCC=O
- NH4(+) (MNXM729302; chebi:28938), H4N, charge 1, SMILES [H][N+]([H])([H])[H]
- Acceptor (MNXM8975; keggC:C00028)
- cadaverine (MNXM943; chebi:58384), C5H16N2, charge 2, SMILES [NH3+]CCCCC[NH3+]
- H2O (WATER; mnx:WATER), H2O, charge 0, SMILES [H]O[H]
EC numbers: 1.4.9.1 (methylamine dehydrogenase (amicyanin))

The same reaction in each source database:
- SABIO-RK 7955: H2O + Acceptor + Cadaverine = NH3 + Reduced acceptor + 5-Aminopentanal
